MNXR199568: brassinosteroid 6-oxygenase

Reaction: 2 a reduced flavin (MNXM728238) + 6-deoxoteasterone (MNXM735212) + 2 O2 (MNXM735438) = 2 an oxidized flavin (MNXM729100) + teasterone (MNXM740746) + 3 H2O (WATER)
Not balanced or not checked.
Compounds:
- a reduced flavin (MNXM728238; chebi:62787), C12H11N4O2*, charge 0, SMILES [*]N1C2=CC(C)=C(C)C=C2NC2=C1NC(=O)NC2=O
- 6-deoxoteasterone (MNXM735212; chebi:20716), C28H50O3, charge 0, SMILES CC(C)[C@H](C)[C@@H](O)[C@H](O)[C@@H](C)[C@H]1CC[C@H]2[C@@H]3CC[C@H]4C[C@@H](O)CC[C@]4(C)[C@H]3CC[C@]12C
- O2 (MNXM735438; chebi:15379), O2, charge 0, SMILES O=O
- an oxidized flavin (MNXM729100; chebi:60531), C12H8N4O2*, charge -1, SMILES [*]N1C2=CC(C)=C(C)C=C2N=C2C(=O)[N-]C(=O)N=C21
- teasterone (MNXM740746; chebi:26863), C28H48O4, charge 0, SMILES CC(C)[C@H](C)[C@@H](O)[C@H](O)[C@@H](C)[C@H]1CC[C@H]2[C@@H]3CC(=O)[C@H]4C[C@@H](O)CC[C@]4(C)[C@H]3CC[C@]12C
- H2O (WATER; mnx:WATER), H2O, charge 0, SMILES [H]O[H]
EC numbers: 1.14.14.179 (brassinosteroid 6-oxygenase)

The same reaction in each source database:
- MetaCyc RXN-22829: 6-deoxoteasterone + 2 dioxygen + 2 a reduced [NADPH-hemoprotein reductase] => teasterone + 3 H2O + 2 an oxidized [NADPH-hemoprotein reductase]
